Matricellular protein TSP1 promotes human and mouse endothelial cell senescence through CD47 and Nox1
The matricellular protein TSP1 promotes human and mouse endothelial cell senescence through CD47 and Nox1. Daniel N. Meijles, et al. Sci Signal. ;10(501):eaaj1784. PMC5679204, F7

Upon binding to CD47, TSP1 activates the Nox1 complex, which generates robust and sustained accumulation of ROS. In turn, this triggers committed senescence through a pathway involving p53-p21cip–induced DNA damage response and decreased Rb phosphorylation. This pathway can be disrupted using the selective Nox1 inhibitor NoxA1ds.

Possible Homo sapiens genes, matched automatically to the figure's text: CD47, NOX1, NOXA1
Possible Mus musculus genes, matched automatically to the figure's text: Tsp1, Cd47, Nox1, Noxa1
